Organism: Arabidopsis thaliana
Source: AraCyc 15.0

Reaction steps:
1. chorismate => prephenate (EC 5.4.99.5)
   enzyme: chorismate mutase, encoded by AT5G10870.1; Km chorismate 230 µM; evidence: experimental, PMID 8953244
   enzyme: chorismate mutase, encoded by AT1G69370.1; activated by L-tryptophan (allosteric); inhibited by L-phenylalanine (allosteric), L-tyrosine (allosteric); Km chorismate 420 µM; evidence: experimental, PMID 10564818
   enzyme: chorismate mutase, encoded by AT3G29200.1; activated by L-tryptophan (allosteric); inhibited by L-phenylalanine (allosteric), L-tyrosine (allosteric); Km chorismate 2900 µM; evidence: experimental, PMID 8953244
2. prephenate + L-glutamate <=> L-arogenate + 2-oxoglutarate (EC 2.6.1.79)
   enzyme: prephenate aminotransferase, encoded by AT2G22250.2; cofactors: pyridoxal 5'-phosphate; Km L-glutamate 1500 µM, prephenate 14 µM; located in plastid; evidence: experimental, PMID 20883697. Note: In addition to glutamate, aspartate was also accepted as amino donor [PMID 21102469], with similar Km values. Among the keto acids, prephenate, oxaloacetate and 2-ketoglutarate served as substrates [PMID 21102469].   In the presence of glutamate as amino donor, the recombinant Arabidopsis prephenate aminotransferase is nearly as efficient to transaminate prephenate or oxaloacetate [PMID 20883697]. The catalytic efficiency (Kcat/Km) for prephenate was 7 uM^-1S^-1, and was 8 uM^-1S^-1 for oxaloacetate. It indicated that the enzyme can operate as a glutamate/aspartate-prephenate aminotransferase.
3. H+ + L-arogenate => CO2 + H2O + L-phenylalanine (EC 4.2.1.91)
   enzyme: arogenate dehydratase, encoded by AT2G27820.1; Km L-arogenate 430 µM; evidence: experimental, PMID 17726025
   enzyme: arogenate dehydratase, encoded by AT3G07630.1; Km L-arogenate 800 µM; evidence: experimental, PMID 17726025
   enzyme: arogenate dehydratase, encoded by AT5G22630.1; Km L-arogenate 1720 µM; evidence: experimental, PMID 17726025
   enzyme: arogenate dehydratase, encoded by AT3G44720.1; Km L-arogenate 10080 µM; evidence: experimental, PMID 17726025
   enzyme: arogenate dehydratase, encoded by AT1G08250.1; Km L-arogenate 2580 µM; located in chloroplast; evidence: experimental, PMID 17726025. Note: This enzyme has been classified as an arogenate dehydratase. Althought it can work with prephenate in vitro the catalytic efficiency (Kcat/Km) with arogenate is 98-fold higher than that of prephenate [PMID 17726025].
   enzyme: arogenate dehydratase, encoded by AT1G11790.1; Km L-arogenate 3050 µM; evidence: experimental, PMID 17726025
4. L-arogenate + NADP+ => L-tyrosine + NADPH + CO2 (EC 1.3.1.78)
   enzyme: arogenate dehydrogenase, encoded by AT5G34930.2; evidence: computational
   enzyme: arogenate dehydrogenase, encoded by AT1G15710.1; inhibited by L-tyrosine (competitive); Km L-arogenate 84.2 µM, NADP+ 14.7 µM; located in plastid; evidence: experimental, PMID 12354106. Note: TyrAAT2 has weak activity towards prephenate. The Km for prephenate is 17 mM. At nonsaturation concentration of prephenate (<17 mM), the enzyme is 2000 times less efficient in catalyzing the reaction with prephenate than with arogenate. TyrAAT2 is feedback inhibited by tyrosine, but not NADPH. The Ki for tyrosine is 7.5 uM.
   enzyme: arogenate dehydrogenase, encoded by AT5G34930.1; inhibited by L-tyrosine (competitive), NADPH (competitive); Km NADP+ 10.2 µM, L-arogenate 52.6 µM; evidence: experimental, PMID 12354106. Note: The enzyme is feedback inhibited by both tyrosine and NADPH. The Ki for tyrosine is 8.1 uM. The Ki for NADPH is 58.8 uM.
   follows step 2
5. chorismate + L-glutamine => H+ + anthranilate + L-glutamate + pyruvate (EC 4.1.3.27)
   enzyme: anthranilate synthase, encoded by AT1G24807.1, AT1G25083.1, AT1G70570.2, AT1G25155.1, AT3G55870.3, AT1G24909.1; evidence: computational
   enzyme: anthranilate synthase, encoded by AT5G57890.1, AT1G25220.2; evidence: experimental, PMID 8400875
   enzyme: anthranilate synthase, encoded by AT2G29690.1; located in plastid; evidence: experimental, PMID 1392592
   enzyme: anthranilate synthase, encoded by AT5G05730.2; inhibited by L-tryptophan (allosteric); Km chorismate 180 µM; located in plastid; evidence: experimental, PMID 1392592, 7972519. Note: Complete inhibition by 10 uM tryptophan.
6. anthranilate + 5-phospho-α-D-ribose 1-diphosphate => N-(5-phosphoribosyl)-anthranilate + diphosphate (EC 2.4.2.18)
   enzyme: anthranilate phosphoribosyltransferase, encoded by AT5G17990.1; evidence: author statement, computational, experimental, PMID 1848010, 9017401
   enzyme: anthranilate phosphoribosyltransferase, encoded by AT1G70570.2; evidence: computational
7. N-(5-phosphoribosyl)-anthranilate => 1-(o-carboxyphenylamino)-1'-deoxyribulose 5'-phosphate (EC 5.3.1.24)
   enzyme: phosphoribosylanthranilate isomerase, encoded by AT1G07780.3, AT5G05590.1; located in plastid; evidence: experimental, PMID 7773017
   enzyme: phosphoribosylanthranilate isomerase, encoded by PAI4; evidence: author statement, PMID 8521489
   enzyme: phosphoribosylanthranilate isomerase, encoded by AT1G29410.2; located in plastid; evidence: computational, experimental, PMID 7773017
   enzyme: phosphoribosylanthranilate isomerase, encoded by AT1G07780.10; evidence: computational
8. H+ + 1-(o-carboxyphenylamino)-1'-deoxyribulose 5'-phosphate => (1S,2R)-1-C-(indol-3-yl)glycerol 3-phosphate + CO2 + H2O (EC 4.1.1.48)
   enzyme: indole-3-glycerol-phosphate synthase, encoded by AT2G04400.1; evidence: experimental, PMID 7610197
   enzyme: indole-3-glycerol-phosphate synthase, encoded by AT5G48220.1; evidence: computational
9. (1S,2R)-1-C-(indol-3-yl)glycerol 3-phosphate => indole + D-glyceraldehyde 3-phosphate (EC 4.1.2.8)
   enzyme: tryptophan synthase, alpha subunit, encoded by AT4G02610.1; located in chloroplast; evidence: experimental, PMID 7476868
   enzyme: tryptophan synthase, alpha subunit, encoded by AT3G54640.1; evidence: experimental, PMID 7476868
   enzyme: indole-3-glycerol-phosphate lyase, encoded by AT4G27070.1, TSBType2 (AT5G38530.1), AT5G28237.1; evidence: computational
   enzyme: indole-3-glycerol-phosphate lyase, encoded by AT5G54810.1; located in plastid; evidence: computational
10. indole + L-serine => L-tryptophan + H2O (EC 4.2.1.122)
   enzyme: tryptophan synthase (indole-salvaging), encoded by AT4G27070.1, AT5G28237.1, AT3G54640.1; evidence: computational
   enzyme: tryptophan synthase beta subunit, encoded by AT5G54810.1; located in plastid; evidence: experimental, PMID 1840915
   enzyme: tryptophan synthase, encoded by TSBType2 (AT5G38530.1); Km indole 0.074 µM, L-serine 35000 µM; evidence: experimental, PMID 20701934. Note: The kcat of the reaction measured using indole is 7.0 +/- 0.3 x 10^-3 s^-1. The kcat of the reaction measured using serine is 15.5 +/- 0.9 x 10^-3 s^-1[PMID 20701934].
   enzyme: AT4G02610.1, encoded by AT4G02610.1; located in chloroplast; evidence: computational

Genes (35): CM2, CM3, CM1, AAT, PD1, ADT2, ADT5, ADT4, ADT6, ADT1, AT5G34930, AT1G15710, AT1G24807, AT1G25083, AT5G57890, AT1G70570, AT1G25155, AT3G55870, ASA2, ASA1, ASB1, AT1G24909, TRP1, PAI1, PAI4, PAI3, PAI2, AT2G04400, AT5G48220, AT4G02610, TSA1, TSB2, TSB1, TSBtype2, AT5G28237

Pathway name: superpathway of phenylalanine, tyrosine and tryptophan biosynthesis

Identifier: COMPLETE-ARO-ARA-PWY
Synonyms: complete aromatic amino acid biosynthesis; aromatic amino acid biosynthesis
Pathway class: Amino Acid Biosynthesis
Sub-pathways: L-phenylalanine biosynthesis II; L-tyrosine biosynthesis II; L-tryptophan biosynthesis
Evidence: experimental
References: PMID 3124763, 12354106, 7640526, 3481024, 12177500
